# The Sugar Porin (SP) Family (TC 1.B.3)

Transporter Classification Database family. Class 1: Channels/Pores; subclass 1.B: β-Barrel Porins. Superfamily: Outer Membrane Pore-forming Protein I (OMPP-I) Superfamily. 29 transport systems.

1.B.3.1.1  LamB (MalL) maltoporin (maltose–maltoheptose). Also catalyzes the uptake of antibiotics (Lin et al. 2014). LamB preferentially binds maltodextrins from the periplasmic side, and thus, sugar binding and uptake are asymmetric (Mulvihill et al. 2019). Expression of the lamB gene is regulated by EnvZ and OmpR in response to osmolarity and thereby influences antibiotic resistance (Gerken et al. 2024).
  Example: LamB of E. coli [Bacteria]
  Substrates: alpha-cyclodextrin, maltoheptaose heptasaccharide, maltose, maltose, alpha-maltotriose, maltotetraose, maltopentaose pentasaccharide, antimicrobial agent
  Protein: lamB (P02943) - Maltoporin - Escherichia coli (strain K12) - 1 TMS - Cell outer membrane / Multi-pass membrane protein
  Structures: 1AF6, 1MAL, 1MPM, 1MPN, 1MPO, 1MPQ
  PMIDs: 6086106, 8265357, 9278503, 16738553, 3301537, 161974, 6446717, 2832377, 1988451, 1702781, 7925308, 11742115, 16079137, 7824948, 8805519, 9299337
  Pfam: PF02264

1.B.3.1.2  Oligosaccharide porin, ScrY (transports sucrose, raffinose and maltooligo-saccharides) (Kim et al. 2002). The 3-d structure known (PDB ID 1A0S). Sucrose translocation through the pore showed two main energy barriers within the constriction region of ScrY. Three asparate residues are key residues, opposing the passage of sucrose, all located within the L3 loop (Sun et al. 2016).
  Example: ScrY of Salmonella typhimurium [Bacteria]
  Substrates: raffinose, maltooligosaccharide, sucrose
  Protein: scrY (P22340) - Sucrose porin - Salmonella typhimurium - Cell outer membrane / Multi-pass membrane protein
  Structures: 1A0S, 1A0T, 1OH2
  PMIDs: 1846143, 1649946, 9437428
  Pfam: PF02264

1.B.3.1.3  Porin with specificity for β-glucosides, BglH of 538 aas. High affinity binding was observed with the aromatic beta-D-glucosides arbutin and salicin as well as with gentibiose and cellobiose. Binding of maltooligosaccharides to BglH was much weaker, indicating that the binding site of BglH for carbohydrates is different from that of LamB (maltoporin) (Andersen et al. 1999).
  Example: BglH (YieC) of E. coli [Bacteria]
  Substrates: salicin, hydroquinone O-beta-D-glucopyranoside, cellobiose, gentiobiose
  Protein: bglH (P26218) - Cryptic outer membrane porin BglH - Escherichia coli (strain K12) - 1 TMS - Cell outer membrane / Multi-pass membrane protein
  PMIDs: 7686882, 9278503, 16738553, 3034860, 9426150, 10027967
  Pfam: PF11471, PF02264

1.B.3.1.4  Maltoporin
  Example: LamB of Alteromonas sp. [Gram-negative bacteria]
  Substrates: maltooligosaccharide
  Protein: F5ZA77 - Maltoporin - Alteromonas sp. (strain SN2) - 1 TMS - Cell outer membrane / Multi-pass membrane protein
  PMIDs: 21705606
  Pfam: PF02264

1.B.3.1.5  Outer membrane porin homologue
  Example: Omp of Glaciecola mesophila (K6YXR7) [γ-Proteobacteria]
  Substrates: molecule
  Protein: K6YXR7 - Uncharacterized protein - Glaciecola mesophila KMM 241

1.B.3.1.6  Putative outer membrane porin
  Example: Omp of Rheinheimera nanhaiensis (I1DXN7) [γ-Proteobacteria]
  Substrates: molecule
  Protein: I1DXN7 - Uncharacterized protein - Rheinheimera nanhaiensis E407-8

1.B.3.1.7  Putative outer membrane porin
  Example: OMP of Aquifex aeolicus (O67300) [Aquifacae]
  Substrates: molecule
  Protein: aq_1259 (O67300) - Uncharacterized protein aq_1259 - Aquifex aeolicus (strain VF5)

1.B.3.1.8  Putative porin
  Example: Porin of Chromohalobacter salexigens [Proteobacteria]
  Substrates: molecule
  Protein: Q1QX07 - Uncharacterized protein - Chromohalobacter salexigens (strain DSM 3043 / ATCC BAA-138 / NCIMB 13768) - 1 TMS

1.B.3.1.9  Putative porin
  Example: Porin of Verrucomicrobiae bacterium [Verrucomicrobia]
  Substrates: molecule
  Protein: B5JKM4 - Putative uncharacterized protein - Verrucomicrobiae bacterium DG1235

1.B.3.1.10  Uncharacterized protein
  Example: Putative porin of Candidatus Nitrospira defluvii [Nitrospira]
  Protein: D8PC30 - Putative uncharacterized protein - Candidatus Nitrospira defluvii - 1 TMS

1.B.3.1.11  Putative porin of 385 aas
  Example: Porin of Planctomycete KSU-1 [Planctomycetes]
  Substrates: molecule
  Protein: I3IPM6 - Uncharacterized protein - planctomycete KSU-1

1.B.3.1.12  Putative porin of 447 aas
  Example: PP of Pedosphaera parvula [Verrucomicrobia]
  Substrates: molecule
  Protein: B9XK47 - Putative uncharacterized protein - Pedosphaera parvula Ellin514 - 1 TMS

1.B.3.1.13  sucrose porin, ScrY, of 521 aas (Löwe et al. 2018).
  Example: ScrY of Pseudomonas putida
  Substrates: sucrose
  Protein: ADR60102.1 - ScrY - Pseudomonas putida BIRD-1

1.B.3.1.14  Maltoporin, LamB; MalL, of 439 aas and 1 -terminal TMS.
  Example: LamB of Aeromonas veronii
  Substrates: maltooligosaccharide, maltose
  Protein: WP_150996667.1 - maltoporin LamB - Aeromonas veronii - 1 TMS

1.B.3.1.15  
  Protein: WP_139887713.1

1.B.3.1.16  
  Protein: OIQ41791.1

1.B.3.1.17  
  Protein: AUX45465.1

1.B.3.2.1  Putative porin of 411 aas
  Example: PP of Opitutus terrae [Verrucomicrobia]
  Substrates: molecule
  Protein: B1ZTF4 - Uncharacterized protein - Opitutus terrae (strain DSM 11246 / PB90-1) - 1 TMS

1.B.3.2.2  Putative porin of 397 aas
  Example: PP of Thioflavicoccus mobilis [Proteobacteria]
  Substrates: molecule
  Protein: L0GVD8 - Uncharacterized protein - Thioflavicoccus mobilis 8321 - 1 TMS

1.B.3.2.3  Putative porin of 401 aas
  Example: PP of Marinobacter aquaeolei (Marinobacter hydrocarbonoclasticus) [Proteobacteria]
  Substrates: molecule
  Protein: A1U6U5 - Uncharacterized protein - Marinobacter aquaeolei (strain ATCC 700491 / DSM 11845 / VT8)

1.B.3.2.4  Uncharacterized protein of 355 aas and 1 N-terminal TMS.
  Example: UP of Vibrio celticus
  Protein: WP_065677670.1 - hypothetical protein - Vibrio celticus - 1 TMS

1.B.3.2.5  
  Substrates: molecule
  Protein: QQQ66672.1

1.B.3.2.6  
  Substrates: molecule
  Protein: QHC51479.1

1.B.3.3.1  Uncharacterized putative porin of 448 aas
  Example: UP of Bdellovibrio bacteriovorus
  Protein: BD_RS02615 (Q6MQA4) - Uncharacterized protein - Bdellovibrio bacteriovorus (strain ATCC 15356 / DSM 50701 / NCIB 9529 / HD100)

1.B.3.4.1  
  Protein: WP_172390011.1

1.B.3.4.2  
  Protein: WP_160246823.1

1.B.3.4.3  
  Protein: WP_139262008.1

1.B.3.4.4  
  Protein: WP_413291730.1

1.B.3.4.5  
  Protein: WP_276911492.1